Organism: Mus musculus
Source: PhosphoSitePlus regulatory sites

Modified sites with a known effect (1):
- S234 phosphorylation: SVTLFGEsAGAASVG | domain COesterase | function: protein conformation | note: single mutant (Y337A) mAChE gives more conformational flexibility to approach the drug molecule towards the phosphorylated conjugate without facing several steric constraints at the active-site of the enzyme. | PMID 26879641

Protein: Ache (acetylcholinesterase)
Protein type: EC 3.1.1.7; Hydrolase; Lipid Metabolism - glycerophospholipid; Membrane protein, GPI anchor
UniProt: P21836
